Organism: Homo sapiens

Steps in order:

Step 1. Binding
Reaction: STAT dimer_Yp [nucleus] + GAS element (enhancer) (IGS_0000018) (DNA) [chromatin] -> STAT dimer:GAS element [chromatin]
Where:
  STAT dimer_Yp = complex of STAT_Yp {phosphorylated}, STAT_Yp {phosphorylated}
  STAT_Yp: any of STAT1, STAT2, STAT3, STAT4, STAT5B, STAT5A, STAT6
  STAT dimer:GAS element = complex of STAT dimer_Yp, GAS element (enhancer) (IGS_0000018) (DNA)
PMID: 12039028
Next: step 2

Step 2. Transcription
Template: SOCS (IMR_0100839) (DNA) [chromatin]
Product: mRNA (SOCS) (IGS_0000040) [nucleoplasm]
Regulated by: STAT dimer_Yp [chromatin]
PMID: 14607831
Next: step 3

Step 3. Translocation
Reaction: mRNA (SOCS) (IGS_0000040) [nucleoplasm] -> mRNA (SOCS) (IGS_0000040) [cytoplasm]
PMID: 14607831
Next: step 4

Step 4. Translation
Template: mRNA (SOCS) (IGS_0000040)
Product: SOCS
Compartment: cytoplasm
Where:
  SOCS: any of SOCS1, SOCS2, SOCS5, SOCS4, SOCS6, SOCS7, SOCS3
PMID: 14607831

Genes (17): IGS_0000018, IGS_0000040, IMR_0100839, SOCS1, SOCS2, SOCS3, SOCS4, SOCS5, SOCS6, SOCS7, STAT1, STAT2, STAT3, STAT4, STAT5A, STAT5B, STAT6

Name of the pathway: Gene expression of SOCS by STAT dimer ( JAK-STAT pathway and regulation pathway Diagram )
INOH (Pathway Commons 12) P144

PMID: 14607831